MNXR184550: reaction in the MetaNetX namespace

Reaction: 4alpha-carboxy-4beta,14alpha-dimethyl-9beta,19-cyclo-5alpha-ergost-24(24(1))-en-3beta-ol (MNXM10245) + 6 FERRICYTOCHROME-B5 (MNXM726595) + 4 H2O (WATER) = 24-methylenecycloartanol (MNXM1108276) + 6 FERROCYTOCHROME-B5 (MNXM726613) + 3 O2 (MNXM735438)
Not balanced or not checked.
Compounds:
- 4alpha-carboxy-4beta,14alpha-dimethyl-9beta,19-cyclo-5alpha-ergost-24(24(1))-en-3beta-ol (MNXM10245; chebi:142916), C31H49O3, charge -1, SMILES C=C(CC[C@@H](C)[C@H]1CC[C@@]2(C)[C@@H]3CC[C@H]4[C@](C)(C(=O)[O-])[C@@H](O)CC[C@@]45C[C@@]35CC[C@]12C)C(C)C
- FERRICYTOCHROME-B5 (MNXM726595; seedM:cpd27029), C34H30FeN4O4*, charge -1, SMILES [*][Fe-]123N4C5=CC6=C(C=C)C(C)=C(C=C7C(C)=C(CCC(=O)[O-])C(=[N+]71)[CH+]C1=C(CCC(=O)[O-])C(C)=C(C=C4C(C=C)=C5C)N12)N63
- H2O (WATER; mnx:WATER), H2O, charge 0, SMILES [H]O[H]
- 24-methylenecycloartanol (MNXM1108276; chebi:1307), C31H52O, charge 0, SMILES C=C(CC[C@@H](C)[C@H]1CC[C@@]2(C)[C@@H]3CC[C@H]4C(C)(C)[C@@H](O)CC[C@@]45C[C@@]35CC[C@]12C)C(C)C
- FERROCYTOCHROME-B5 (MNXM726613; seedM:cpd27031), C34H30FeN4O4*, charge -2, SMILES [*][Fe-2]123N4C5=CC6=C(C=C)C(C)=C(C=C7C(C)=C(CCC(=O)[O-])C(=[N+]71)[CH+]C1=C(CCC(=O)[O-])C(C)=C(C=C4C(C=C)=C5C)N12)N63
- O2 (MNXM735438; chebi:15379), O2, charge 0, SMILES O=O
EC numbers: 1.14.18.M5

The same reaction in each source database:
- ModelSEED rxn42335: 3 O2 + 5 H+ + 24-Methylenecycloartanol + 6 FERROCYTOCHROME-B5 = 4 H2O + 4alpha-carboxy-4beta,14alpha-dimethyl-9beta,19-cyclo-5alpha-ergost-24(241)-en-3beta-ol + 6 FERRICYTOCHROME-B5
